Curated chemical-gene interactions, Comparative Toxicogenomics Database
Organism: Mus musculus

Effects on cell and tissue processes:
- [procymidone affects bile acid metabolic process] which results in decreased abundance of the compound, in Serum (PMID 36764477)
- [[tris(chloroethyl)phosphate affects bile acid metabolic process] which affects the abundance of Bile Acids and Salts] which results in decreased abundance of the compound, in Liver (PMID 35780845)
- [Methamphetamine results in decreased regulation of bile acid metabolic process] which results in decreased abundance of the compound, in Cecum (PMID 35688268)
- obeticholic acid inhibits the reaction [[Methamphetamine results in decreased regulation of bile acid metabolic process] which results in decreased abundance of the compound], in Cecum (PMID 35688268)
- [obeticholic acid results in decreased regulation of bile acid metabolic process] which results in increased abundance of the compound, in Cecum (PMID 35688268)

Compound: 12-ketolithocholic acid (MeSH C031930)
